EC 6.1.1.3: threonine-tRNA ligase (BRENDA) (part 3 of 6)
Reaction: ATP + L-threonine + tRNAThr = AMP + diphosphate + L-threonyl-tRNAThr

Ki (continued):
- 0.0000324 mM for (2S,3R)-2-amino-N-(((E)-3-(6-aminopyrimidin-4-yl)styryl)-sulfonyl)-3-hydroxy-4-methylpentanamide (with L-serine as substrate, in 60 mM Tris, pH 7.6, 10 mM MgCl2, 20 mM KCl, temperature not specified in the publication); Escherichia coli [Teng 2013]
- 0.000034 mM for (2S,3R)-2-amino-N'-(3-(4-amino-2-chloroquinazolin-7-yl)-phenyl)-3-hydroxybutanehydrazide (with L-serine as substrate, in 60 mM Tris, pH 7.6, 10 mM MgCl2, 20 mM KCl, temperature not specified in the publication); Burkholderia thailandensis [Teng 2013]
- 0.000039 mM for (2S,3R)-2-amino-N-((3-(3-chloro-1H-indazol-5-yl)phenyl)-sulfonyl)-3-hydroxybutanamide (with L-serine as substrate, in 60 mM Tris, pH 7.6, 10 mM MgCl2, 20 mM KCl, temperature not specified in the publication); Yersinia pestis [Teng 2013]
- 0.000052 mM for (2S,3R)-2-amino-N-((3-(3-chloro-1H-indazol-5-yl)phenyl)-sulfonyl)-3-hydroxybutanamide (with L-serine as substrate, in 60 mM Tris, pH 7.6, 10 mM MgCl2, 20 mM KCl, temperature not specified in the publication); Escherichia coli [Teng 2013]
- 0.0000601 mM for (2S,3R)-2-amino-N-(((E)-3-(6-aminopyrimidin-4-yl)styryl)-sulfonyl)-3-hydroxy-4-methylpentanamide (with L-serine as substrate, in 60 mM Tris, pH 7.6, 10 mM MgCl2, 20 mM KCl, temperature not specified in the publication); Homo sapiens [Teng 2013]
- 0.0000651 mM for borrelidin (pH 7.4, 30°C, recombinant mutant P424K); Escherichia coli [Li 2014]
- 0.00007 mM for (2S,3R)-2-amino-N'-(3-(4-amino-2-chloroquinazolin-7-yl)-phenyl)-3-hydroxybutanehydrazide (with L-serine as substrate, in 60 mM Tris, pH 7.6, 10 mM MgCl2, 20 mM KCl, temperature not specified in the publication); Yersinia pestis [Teng 2013]
- 0.000072 mM for (2S,3R)-2-amino-N-((3-(4-amino-2-methylquinazolin-7-yl)-phenyl)sulfonyl)-3-hydroxybutanamide (with L-serine as substrate, in 60 mM Tris, pH 7.6, 10 mM MgCl2, 20 mM KCl, temperature not specified in the publication); Homo sapiens [Teng 2013]
- 0.000077 mM for (2S,3R)-2-amino-N-((3-(3-chloro-1H-indazol-5-yl)phenyl)-sulfonyl)-3-hydroxybutanamide (with L-serine as substrate, in 60 mM Tris, pH 7.6, 10 mM MgCl2, 20 mM KCl, temperature not specified in the publication); Burkholderia thailandensis [Teng 2013]
- 0.000083 mM for (2S,3R)-2-amino-3-hydroxy-N-((3-(3-methyl-1H-indazol-5-yl)phenyl)sulfonyl)butanamide (with L-serine as substrate, in 60 mM Tris, pH 7.6, 10 mM MgCl2, 20 mM KCl, temperature not specified in the publication); Yersinia pestis [Teng 2013]
- 0.000089 mM for (2S,3R)-2-amino-N-((3-(1-aminoisoquinolin-6-yl)phenyl)-sulfonyl)-3-hydroxybutanamide (with L-serine as substrate, in 60 mM Tris, pH 7.6, 10 mM MgCl2, 20 mM KCl, temperature not specified in the publication); Burkholderia thailandensis [Teng 2013]
- 0.00009 mM for (2S,3R)-2-amino-N-((3-(1-aminoisoquinolin-6-yl)phenyl)-sulfonyl)-3-hydroxybutanamide (with L-serine as substrate, in 60 mM Tris, pH 7.6, 10 mM MgCl2, 20 mM KCl, temperature not specified in the publication); Escherichia coli [Teng 2013]
- 0.000091 mM for (2S,3R)-2-amino-3-hydroxy-N-((3-(1-oxoisoindolin-5-yl)-phenyl)sulfonyl)butanamide (with L-serine as substrate, in 60 mM Tris, pH 7.6, 10 mM MgCl2, 20 mM KCl, temperature not specified in the publication); Homo sapiens [Teng 2013]
- 0.0001114 mM for borrelidin (pH 7.4, 30°C, recombinant mutant G459D); Escherichia coli [Li 2014]
- 0.000115 mM for (2S,3R)-2-amino-N-((3-(1-aminoisoquinolin-6-yl)phenyl)-sulfonyl)-3-hydroxybutanamide (with L-serine as substrate, in 60 mM Tris, pH 7.6, 10 mM MgCl2, 20 mM KCl, temperature not specified in the publication); Yersinia pestis [Teng 2013]
- 0.000127 mM for (2S,3R)-2-amino-3-hydroxy-N-((3-(3-methyl-1H-indazol-5-yl)phenyl)sulfonyl)butanamide (with L-serine as substrate, in 60 mM Tris, pH 7.6, 10 mM MgCl2, 20 mM KCl, temperature not specified in the publication); Escherichia coli [Teng 2013]
- 0.000132 mM for tert-butyl((2S,3R)-1-(3-(1H-indazol-5-yl)-benzenesulfonamido)-3-(tert-butoxy)-1-oxobutan-2-yl)-carbamate (with L-serine as substrate, in 60 mM Tris, pH 7.6, 10 mM MgCl2, 20 mM KCl, temperature not specified in the publication); Yersinia pestis [Teng 2013]
- 0.000136 mM for (2S,3R)-2-amino-N'-(3-(4-amino-2-chloroquinazolin-7-yl)-phenyl)-3-hydroxybutanehydrazide (with L-serine as substrate, in 60 mM Tris, pH 7.6, 10 mM MgCl2, 20 mM KCl, temperature not specified in the publication); Escherichia coli [Teng 2013]
- 0.00014 mM for (2S,3R)-2-amino-N-(3-(4-amino-2-chloroquinazolin-7-yl)-benzyl)-3-hydroxybutanamide (with L-serine as substrate, in 60 mM Tris, pH 7.6, 10 mM MgCl2, 20 mM KCl, temperature not specified in the publication); Burkholderia thailandensis [Teng 2013]
- 0.000143 mM for (2S,3R)-2-amino-3-hydroxy-N-((3-(3-methyl-1H-indazol-5-yl)phenyl)sulfonyl)butanamide (with L-serine as substrate, in 60 mM Tris, pH 7.6, 10 mM MgCl2, 20 mM KCl, temperature not specified in the publication); Burkholderia thailandensis [Teng 2013]
- 0.000164 mM for tert-butyl((2S,3R)-1-(3-(1H-indazol-5-yl)-benzenesulfonamido)-3-(tert-butoxy)-1-oxobutan-2-yl)-carbamate (with L-serine as substrate, in 60 mM Tris, pH 7.6, 10 mM MgCl2, 20 mM KCl, temperature not specified in the publication); Burkholderia thailandensis [Teng 2013]
- 0.000182 mM for tert-butyl((2S,3R)-1-(3-(1H-indazol-5-yl)-benzenesulfonamido)-3-(tert-butoxy)-1-oxobutan-2-yl)-carbamate (with L-serine as substrate, in 60 mM Tris, pH 7.6, 10 mM MgCl2, 20 mM KCl, temperature not specified in the publication); Escherichia coli [Teng 2013]
- 0.000329 mM for (2S,3R)-2-amino-N-(3-(4-amino-2-chloroquinazolin-7-yl)-benzyl)-3-hydroxybutanamide (with L-serine as substrate, in 60 mM Tris, pH 7.6, 10 mM MgCl2, 20 mM KCl, temperature not specified in the publication); Escherichia coli [Teng 2013]
- 0.000399 mM for (2S,3R)-2-amino-N'-(3-(4-amino-2-chloroquinazolin-7-yl)-phenyl)-3-hydroxybutanehydrazide (with L-serine as substrate, in 60 mM Tris, pH 7.6, 10 mM MgCl2, 20 mM KCl, temperature not specified in the publication); Homo sapiens [Teng 2013]
- 0.000436 mM for (2S,3R)-2-amino-N-(3-(4-amino-2-chloroquinazolin-7-yl)-benzyl)-3-hydroxybutanamide (with L-serine as substrate, in 60 mM Tris, pH 7.6, 10 mM MgCl2, 20 mM KCl, temperature not specified in the publication); Yersinia pestis [Teng 2013]
- 0.000463 mM for (2S,3R)-2-amino-N-((3-(1-amino-3-chloroisoquinolin-6-yl)-phenyl)sulfonyl)-3-hydroxybutanamide (with L-serine as substrate, in 60 mM Tris, pH 7.6, 10 mM MgCl2, 20 mM KCl, temperature not specified in the publication); Homo sapiens [Teng 2013]
- 0.000588 mM for (2S,3R)-2-amino-N-(((E)-3-(6-aminopyrimidin-4-yl)styryl)-sulfonyl)-3-hydroxy-4-methylpentanamide (with L-serine as substrate, in 60 mM Tris, pH 7.6, 10 mM MgCl2, 20 mM KCl, temperature not specified in the publication); Burkholderia thailandensis [Teng 2013]
- 0.000935 mM for (2S,3R)-2-amino-N-(3-(4-amino-2-chloroquinazolin-7-yl)-benzyl)-3-hydroxybutanamide (with L-serine as substrate, in 60 mM Tris, pH 7.6, 10 mM MgCl2, 20 mM KCl, temperature not specified in the publication); Homo sapiens [Teng 2013]
- 0.001518 mM for (2S,3R)-2-amino-N-((3-(3-chloro-1H-indazol-5-yl)phenyl)-sulfonyl)-3-hydroxybutanamide (with L-serine as substrate, in 60 mM Tris, pH 7.6, 10 mM MgCl2, 20 mM KCl, temperature not specified in the publication); Homo sapiens [Teng 2013]
- 0.002242 mM for (2S,3R)-2-amino-N-((3-(1-aminoisoquinolin-6-yl)phenyl)-sulfonyl)-3-hydroxybutanamide (with L-serine as substrate, in 60 mM Tris, pH 7.6, 10 mM MgCl2, 20 mM KCl, temperature not specified in the publication); Homo sapiens [Teng 2013]
- 0.002262 mM for (2S,3R)-2,3-diamino-N-(((E)-3-(6-aminopyrimidin-4-yl)-styryl)sulfonyl)butanamide (with L-serine as substrate, in 60 mM Tris, pH 7.6, 10 mM MgCl2, 20 mM KCl, temperature not specified in the publication); Burkholderia thailandensis [Teng 2013]
- 0.00582 mM for (2S,3R)-2-amino-3-hydroxy-N-((3-(3-methyl-1H-indazol-5-yl)phenyl)sulfonyl)butanamide (with L-serine as substrate, in 60 mM Tris, pH 7.6, 10 mM MgCl2, 20 mM KCl, temperature not specified in the publication); Homo sapiens [Teng 2013]
- 0.006 mM for borrelidin (above, pH 7.5, 65°C, wild-type enzyme); Methanocaldococcus jannaschii, Archaeoglobus fulgidus [Ruan 2005]
- 0.006 mM for borrelidin (pH 7.5, 37°C, mutant L489W); Escherichia coli [Ruan 2005]
- 0.01258 mM for (2S,3R)-2,3-diamino-N-(((E)-3-(6-aminopyrimidin-4-yl)-styryl)sulfonyl)butanamide (with L-serine as substrate, in 60 mM Tris, pH 7.6, 10 mM MgCl2, 20 mM KCl, temperature not specified in the publication); Homo sapiens [Teng 2013]
- 0.0331 mM for (2S,3R)-2-amino-3-hydroxy-N-((4-phenoxyphenyl)sulfonyl)-butanamide (with L-serine as substrate, in 60 mM Tris, pH 7.6, 10 mM MgCl2, 20 mM KCl, temperature not specified in the publication); Yersinia pestis [Teng 2013]
- 0.0365 mM for (2S,3R)-2-amino-3-hydroxy-N-((4-phenoxyphenyl)sulfonyl)-butanamide (with L-serine as substrate, in 60 mM Tris, pH 7.6, 10 mM MgCl2, 20 mM KCl, temperature not specified in the publication); Escherichia coli [Teng 2013]
- 0.0368 mM for (2S,3R)-2-amino-3-hydroxy-N-((4-phenoxyphenyl)sulfonyl)-butanamide (with L-serine as substrate, in 60 mM Tris, pH 7.6, 10 mM MgCl2, 20 mM KCl, temperature not specified in the publication); Homo sapiens [Teng 2013]
- 0.05 mM for (2S,3R)-2,3-diamino-N-(((E)-3-(6-aminopyrimidin-4-yl)-styryl)sulfonyl)butanamide (Ki above 0.05 mM with L-serine as substrate, in 60 mM Tris, pH 7.6, 10 mM MgCl2, 20 mM KCl, temperature not specified in the publication); Escherichia coli, Yersinia pestis [Teng 2013]
- 0.05 mM for (2S,3R)-2-amino-3-hydroxy-N-methyl-N-((3-(1-oxoisoindolin-5-yl)phenyl)sulfonyl)butanamide (Ki above 0.05 mM, with L-serine as substrate, in 60 mM Tris, pH 7.6, 10 mM MgCl2, 20 mM KCl, temperature not specified in the publication); Escherichia coli, Yersinia pestis, Burkholderia thailandensis, Homo sapiens [Teng 2013]
- 0.05 mM for (2S,3R)-2-amino-N-((3-(4-amino-2-chloroquinazolin-7-yl)-phenyl)sulfonyl)-3-hydroxybutanamide (Ki above 0.05 mM, with L-serine as substrate, in 60 mM Tris, pH 7.6, 10 mM MgCl2, 20 mM KCl, temperature not specified in the publication); Escherichia coli, Yersinia pestis, Burkholderia thailandensis, Homo sapiens [Teng 2013]
- 0.05 mM for (2S,3R)-N-(((E)-3-(6-aminopyrimidin-4-yl)styryl)sulfonyl)-2,3-dihydroxybutanamide (Ki above 0.05 mM, with L-serine as substrate, in 60 mM Tris, pH 7.6, 10 mM MgCl2, 20 mM KCl, temperature not specified in the publication); Escherichia coli, Yersinia pestis, Burkholderia thailandensis, Homo sapiens [Teng 2013]
- 0.05 mM for tert-butyl((2S,3R)-1-(3-(1H-indazol-5-yl)-benzenesulfonamido)-3-(tert-butoxy)-1-oxobutan-2-yl)-carbamate (Ki above 0.05 mM, with L-serine as substrate, in 60 mM Tris, pH 7.6, 10 mM MgCl2, 20 mM KCl, temperature not specified in the publication); Homo sapiens [Teng 2013]
- 0.193 mM for (2S,3R)-2-amino-3-hydroxy-N-((4-phenoxyphenyl)sulfonyl)-butanamide (with L-serine as substrate, in 60 mM Tris, pH 7.6, 10 mM MgCl2, 20 mM KCl, temperature not specified in the publication); Burkholderia thailandensis [Teng 2013]

KM:
- Km values of variants of tRNAThr transcripts; Saccharomyces cerevisiae [Nameki 1995]
- aminoacylation kinetics of ScmtThrRS for various tRNAThr1 mutants derived from U33a or G36, overview. Rate constants of AMP formation by chimeric mutant enzyme CmThrRS; Saccharomyces cerevisiae [Zhou 2014]
- enzyme kinetics and stopped-flow fluorescence analysis, Michaelis-Menten steady-state kinetics of recombinant wild-type and mutant enzymes; Escherichia coli [Li 2014]
- kinetics and kinetic mechanism; Escherichia coli [Bovee 2003]
- kinetics of MST1 with different tRNAs, overview; Saccharomyces cerevisiae [Su 2011]
- kinetics of diphosphate exchange activities and threonylation of tRNAThr of ThrRS with or without H2O2 treatment, overview; Escherichia coli [Ling 2010]
- kinetics of recombinant wild-type and mutant enzymes with threonine and serine; Saccharolobus solfataricus, Methanocaldococcus jannaschii [Korencic 2004]
- kinetics of the enzyme for cognate Thr and noncognate Ser are determined with an ATP-phosphate exchange reaction; Mycoplasma capricolum, Mesomycoplasma mobile [Zhou 2016]
- mutant enzymes complementing the null mutant; Escherichia coli [Caillet 2003]
- pre-steady-state kinetics, kinetics of ATPase activity in presence of 3-hydroxynorvaline, overview; Escherichia coli [Minajigi 2011]
- presteady-state and steady-state kinetic measurement; Escherichia coli [Ruan 2005]
- steady-state kinetic measurement; Saccharolobus solfataricus, Methanocaldococcus jannaschii, Archaeoglobus fulgidus, Halobacterium sp. [Ruan 2005]
- 0.00003 mM for L-threonine (wild-type enzyme complementing the null mutant); Escherichia coli [Caillet 2003]
- 0.00003 mM for tRNAThr (wild-type enzyme); Escherichia coli [Torres-Larios 2002]
- 0.000037-0.00007 mM for tRNAThr (of Thermus thermophilus, , depending on temperature); Thermus thermophilus [Zheltonosova 1994]
- 0.00005 mM for tRNAThr (of E. coli); Escherichia coli [Zheltonosova 1994]
- 0.000085 mM for tRNAThr; Escherichia coli [Zheltonosova 1994]
- 0.00013 mM for tRNA1Thr (mutant enzyme E401A, in 100 mM Na-HEPES pH 7.2, 30 mM KCl, 10 mM MgCl2C, temperature not specified in the publication); Saccharomyces cerevisiae [Ling 2012b]
- 0.00014 mM for tRNAThr (of E. coli); Thermus thermophilus [Zheltonosova 1994]
- 0.0002 mM for tRNA1Thr (mutant enzyme D423A, in 100 mM Na-HEPES pH 7.2, 30 mM KCl, 10 mM MgCl2C, temperature not specified in the publication); Saccharomyces cerevisiae [Ling 2012b]
- 0.00024 mM for tRNA1Thr (mutant enzyme D437A, in 100 mM Na-HEPES pH 7.2, 30 mM KCl, 10 mM MgCl2C, temperature not specified in the publication); Saccharomyces cerevisiae [Ling 2012b]
- 0.00024 mM for tRNA1Thr (mutant enzyme N400A, in 100 mM Na-HEPES pH 7.2, 30 mM KCl, 10 mM MgCl2C, temperature not specified in the publication); Saccharomyces cerevisiae [Ling 2012b]
- 0.00027 mM for tRNA2Thr (mutant enzyme E401A, in 100 mM Na-HEPES pH 7.2, 30 mM KCl, 10 mM MgCl2C, temperature not specified in the publication); Saccharomyces cerevisiae [Ling 2012b]
- 0.00028 mM for tRNA1Thr (mutant enzyme S409E, in 100 mM Na-HEPES pH 7.2, 30 mM KCl, 10 mM MgCl2C, temperature not specified in the publication); Saccharomyces cerevisiae [Ling 2012b]
- 0.00029 mM for tRNA1Thr (wild type enzyme, in 100 mM Na-HEPES pH 7.2, 30 mM KCl, 10 mM MgCl2C, temperature not specified in the publication); Saccharomyces cerevisiae [Ling 2012b]
- 0.00029 mM for tRNAThr (pH 7.2, 37°C, tRNAThr1, MST1); Saccharomyces cerevisiae [Su 2011]
- 0.0003 mM for tRNA1Thr (mutant enzyme E405A, in 100 mM Na-HEPES pH 7.2, 30 mM KCl, 10 mM MgCl2C, temperature not specified in the publication); Saccharomyces cerevisiae [Ling 2012b]
- 0.0003 mM for tRNA1Thr (mutant enzyme N359A, in 100 mM Na-HEPES pH 7.2, 30 mM KCl, 10 mM MgCl2C, temperature not specified in the publication); Saccharomyces cerevisiae [Ling 2012b]
- 0.00031 mM for tRNA1Thr (mutant enzyme D423A, in 100 mM Na-HEPES pH 7.2, 30 mM KCl, 10 mM MgCl2C, temperature not specified in the publication); Saccharomyces cerevisiae [Ling 2012b]
- 0.00031 mM for tRNA1Thr (mutant enzyme N356A, in 100 mM Na-HEPES pH 7.2, 30 mM KCl, 10 mM MgCl2C, temperature not specified in the publication); Saccharomyces cerevisiae [Ling 2012b]
- 0.00037 mM for tRNA2Thr (mutant enzyme D437A, in 100 mM Na-HEPES pH 7.2, 30 mM KCl, 10 mM MgCl2C, temperature not specified in the publication); Saccharomyces cerevisiae [Ling 2012b]
- 0.00043 mM for tRNAThr (truncated enzyme core DELTAN); Escherichia coli [Torres-Larios 2002]
- 0.00044 mM for tRNA2Thr (mutant enzyme R434A, in 100 mM Na-HEPES pH 7.2, 30 mM KCl, 10 mM MgCl2C, temperature not specified in the publication); Saccharomyces cerevisiae [Ling 2012b]
- 0.00044 mM for tRNA2Thr (wild type enzyme, in 100 mM Na-HEPES pH 7.2, 30 mM KCl, 10 mM MgCl2C, temperature not specified in the publication); Saccharomyces cerevisiae [Ling 2012b]
- 0.00044 mM for tRNAThr (pH 7.2, 37°C, tRNAThr2, MST1); Saccharomyces cerevisiae [Su 2011]
- 0.00045 mM for tRNAThr1 (pH 8.5, 30°C, recombinant enzyme); Saccharomyces cerevisiae [Zhou 2014]
- 0.00046 mM for tRNA1Thr (mutant enzyme Q362A, in 100 mM Na-HEPES pH 7.2, 30 mM KCl, 10 mM MgCl2C, temperature not specified in the publication); Saccharomyces cerevisiae [Ling 2012b]
- 0.00047 mM for tRNA1Thr (mutant enzyme T357A, in 100 mM Na-HEPES pH 7.2, 30 mM KCl, 10 mM MgCl2C, temperature not specified in the publication); Saccharomyces cerevisiae [Ling 2012b]
- 0.00048 mM for tRNA1Thr (mutant enzyme K440A, in 100 mM Na-HEPES pH 7.2, 30 mM KCl, 10 mM MgCl2C, temperature not specified in the publication); Saccharomyces cerevisiae [Ling 2012b]
- 0.00049 mM for tRNA1Thr (mutant enzyme K408A, in 100 mM Na-HEPES pH 7.2, 30 mM KCl, 10 mM MgCl2C, temperature not specified in the publication); Saccharomyces cerevisiae [Ling 2012b]
- 0.00049 mM for tRNA2Thr (mutant enzyme S409E, in 100 mM Na-HEPES pH 7.2, 30 mM KCl, 10 mM MgCl2C, temperature not specified in the publication); Saccharomyces cerevisiae [Ling 2012b]
- 0.00051 mM for tRNA2Thr (mutant enzyme N356A, in 100 mM Na-HEPES pH 7.2, 30 mM KCl, 10 mM MgCl2C, temperature not specified in the publication); Saccharomyces cerevisiae [Ling 2012b]
- 0.00059 mM for tRNA1Thr (mutant enzyme N432A, in 100 mM Na-HEPES pH 7.2, 30 mM KCl, 10 mM MgCl2C, temperature not specified in the publication); Saccharomyces cerevisiae [Ling 2012b]
- 0.00059 mM for tRNA2Thr (mutant enzyme N359A, in 100 mM Na-HEPES pH 7.2, 30 mM KCl, 10 mM MgCl2C, temperature not specified in the publication); Saccharomyces cerevisiae [Ling 2012b]
- 0.00064 mM for tRNA2Thr (mutant enzyme N400A, in 100 mM Na-HEPES pH 7.2, 30 mM KCl, 10 mM MgCl2C, temperature not specified in the publication); Saccharomyces cerevisiae [Ling 2012b]
- 0.00069 mM for tRNA2Thr (mutant enzyme K408A, in 100 mM Na-HEPES pH 7.2, 30 mM KCl, 10 mM MgCl2C, temperature not specified in the publication); Saccharomyces cerevisiae [Ling 2012b]
- 0.00078 mM for tRNA2Thr (mutant enzyme K440A, in 100 mM Na-HEPES pH 7.2, 30 mM KCl, 10 mM MgCl2C, temperature not specified in the publication); Saccharomyces cerevisiae [Ling 2012b]
- 0.00083 mM for tRNA1Thr (mutant enzyme R434A, in 100 mM Na-HEPES pH 7.2, 30 mM KCl, 10 mM MgCl2C, temperature not specified in the publication); Saccharomyces cerevisiae [Ling 2012b]
- 0.00083 mM for tRNA2Thr (mutant enzyme T357A, in 100 mM Na-HEPES pH 7.2, 30 mM KCl, 10 mM MgCl2C, temperature not specified in the publication); Saccharomyces cerevisiae [Ling 2012b]
- 0.00094 mM for tRNA2Thr (mutant enzyme E405A, in 100 mM Na-HEPES pH 7.2, 30 mM KCl, 10 mM MgCl2C, temperature not specified in the publication); Saccharomyces cerevisiae [Ling 2012b]
- 0.00095 mM for tRNA1Thr (mutant enzyme R439A, in 100 mM Na-HEPES pH 7.2, 30 mM KCl, 10 mM MgCl2C, temperature not specified in the publication); Saccharomyces cerevisiae [Ling 2012b]
- 0.00123 mM for tRNA2Thr (mutant enzyme Q362A, in 100 mM Na-HEPES pH 7.2, 30 mM KCl, 10 mM MgCl2C, temperature not specified in the publication); Saccharomyces cerevisiae [Ling 2012b]
- 0.00139 mM for tRNA2Thr (mutant enzyme R439A, in 100 mM Na-HEPES pH 7.2, 30 mM KCl, 10 mM MgCl2C, temperature not specified in the publication); Saccharomyces cerevisiae [Ling 2012b]
- 0.0014 mM for tRNA2Thr (mutant enzyme N432A, in 100 mM Na-HEPES pH 7.2, 30 mM KCl, 10 mM MgCl2C, temperature not specified in the publication); Saccharomyces cerevisiae [Ling 2012b]
- 0.0015 mM for tRNAThr (pH 7.2, 37°C, ThrRS, aminoacylation with Thr); Escherichia coli [Ling 2010]
- 0.0015 mM for tRNAThr (pH 7.2, 37°C, tRNAThr1(G-1), MST1); Saccharomyces cerevisiae [Su 2011]
- 0.00189 mM for threonine; Saccharomyces pastorianus [Yamada 1978]
- 0.0023 mM for tRNAThr; Saccharomyces pastorianus [Yamada 1978]
- 0.012 mM for tRNAThr; Rattus norvegicus [Dignam 1980]
- 0.09 mM for L-threonine (pH 7.5, 65°C, wild-type enzyme); Archaeoglobus fulgidus [Ruan 2005]
- 0.1 mM for L-threonine (pH 7.2, 60°C, recombinant wild-type enzyme); Methanocaldococcus jannaschii [Korencic 2004]
- 0.1 mM for L-threonine (pH 7.5, 55°C, wild-type enzyme); Saccharolobus solfataricus [Ruan 2005]
- 0.1 mM for L-threonine (pH 7.5, 65°C, wild-type enzyme); Methanocaldococcus jannaschii [Ruan 2005]
- 0.101 mM for L-threonine (pH 7.4, 30°C, recombinant mutant G459D); Escherichia coli [Li 2014]
- 0.104 mM for L-threonine (pH 7.4, 30°C, recombinant mutant E458D); Escherichia coli [Li 2014]
- 0.105 mM for L-threonine (pH 7.4, 30°C, recombinant wild-type enzyme); Escherichia coli [Li 2014]
- 0.108 mM for L-threonine (pH 7.4, 30°C, recombinant mutant P424K); Escherichia coli [Li 2014]
- 0.11 mM for L-threonine (pH 7.2, 37°C, wild-type enzyme); Escherichia coli [Sankaranarayanan 2000]
- 0.11 mM for L-threonine (pH 7.2, 60°C, recombinant wild-type enzyme); Saccharolobus solfataricus [Korencic 2004]
- 0.11 mM for L-threonine (pH 7.5, 37°C, wild-type enzyme); Escherichia coli [Ruan 2005]
- 0.179 mM for tRNAThr (of yeast); Saccharomyces pastorianus [Yamada 1978]
- 0.18 mM for L-threonine (pH 7.2, 37°C, truncated enzyme DELTAN); Escherichia coli [Sankaranarayanan 2000]
- 0.201 mM for L-threonine (wild-type enzyme, pH 7.2, 37°C); Escherichia coli [Bovee 2003]
- 0.267 mM for ATP (wild-type enzyme, pH 7.2, 37°C); Escherichia coli [Bovee 2003]
- 0.3 mM for L-threonine (in 100 mM Na-HEPES (pH 7.2), 30 mM KCl, 10 mM MgCl2, 2 mM potassium fluoride, at 37°C); Saccharomyces cerevisiae [Ling 2012a]
- 0.387 mM for ATP (mutant enzyme W434Y, pH 7.2, 37°C); Escherichia coli [Bovee 2003]
- 0.4 mM for 2-Chloroadenosine 5'-triphosphate; Saccharomyces cerevisiae [Freist 1978]
- 0.4 mM for 2-Chloroadenosine 5'-triphosphate (ATP); Rattus norvegicus [Dignam 1980]
- 0.5 mM for Formycin 5'-triphosphate; Saccharomyces cerevisiae [Freist 1978]
- 0.5 mM for Formycin 5'-triphosphate (threonine); Rattus norvegicus [Dignam 1980]
- 0.897 mM for L-threonine (mutant enzyme W434Y, pH 7.2, 37°C); Escherichia coli [Bovee 2003]
- 1.95 mM for hydroxynorvaline (pH 7.2, 37°C, wild-type enzyme); Escherichia coli [Sankaranarayanan 2000]
- 120 mM for L-serine (in 100 mM Na-HEPES (pH 7.2), 30 mM KCl, 10 mM MgCl2, 2 mM potassium fluoride, at 37°C); Saccharomyces cerevisiae [Ling 2012a]
- 142 mM for L-serine (pH 7.2, 37°C, truncated enzyme DELTAN); Escherichia coli [Sankaranarayanan 2000]
- 25 mM for L-serine (pH 7.2, 60°C, recombinant wild-type enzyme); Methanocaldococcus jannaschii [Korencic 2004]
- 3.39 mM for L-threonine (pH 7.5, 30°C); Mycoplasma capricolum [Zhou 2016]
- 4.4 mM for L-threonine (pH 7.5, 30°C); Mesomycoplasma mobile [Zhou 2016]
- 55 mM for L-serine (pH 7.2, 60°C, recombinant wild-type enzyme); Saccharolobus solfataricus [Korencic 2004]
- 582.37 mM for L-serine (pH 7.5, 30°C); Mycoplasma capricolum [Zhou 2016]
- 7 mM for hydroxynorvaline (pH 7.2, 37°C, truncated enzyme DELTAN); Escherichia coli [Sankaranarayanan 2000]
- 81.5 mM for L-serine (pH 7.2, 37°C, wild-type enzyme); Escherichia coli [Sankaranarayanan 2000]
- 939.72 mM for L-serine (pH 7.5, 30°C); Mesomycoplasma mobile [Zhou 2016]

kcat:
- mutant enzymes complementing the null mutant; Escherichia coli [Caillet 2003]
- rate constants for adenylate synthesis by ThrRS in the absence of tRNA, overview; Escherichia coli [Minajigi 2010]
- 0.00157 s-1 for tRNAThr (pH 7.2, 37°C, tRNAThr1(G-1), MST1); Saccharomyces cerevisiae [Su 2011]
- 0.01 s-1 for tRNA2Thr (mutant enzyme T357A, in 100 mM Na-HEPES pH 7.2, 30 mM KCl, 10 mM MgCl2C, temperature not specified in the publication); Saccharomyces cerevisiae [Ling 2012b]
- 0.017 s-1 for tRNA2Thr (mutant enzyme S409E, in 100 mM Na-HEPES pH 7.2, 30 mM KCl, 10 mM MgCl2C, temperature not specified in the publication); Saccharomyces cerevisiae [Ling 2012b]
- 0.03 s-1 for tRNA2Thr (mutant enzyme K408A, in 100 mM Na-HEPES pH 7.2, 30 mM KCl, 10 mM MgCl2C, temperature not specified in the publication); Saccharomyces cerevisiae [Ling 2012b]
- 0.033 s-1 for tRNA1Thr (mutant enzyme R434A, in 100 mM Na-HEPES pH 7.2, 30 mM KCl, 10 mM MgCl2C, temperature not specified in the publication); Saccharomyces cerevisiae [Ling 2012b]
- 0.0338 s-1 for tRNAThr1 (pH 8.5, 30°C, recombinant enzyme); Saccharomyces cerevisiae [Zhou 2014]
- 0.037-0.23 s-1 for tRNAThr; Thermus thermophilus [Zheltonosova 1994]
- 0.038 s-1 for tRNA2Thr (wild type enzyme, in 100 mM Na-HEPES pH 7.2, 30 mM KCl, 10 mM MgCl2C, temperature not specified in the publication); Saccharomyces cerevisiae [Ling 2012b]
- 0.0383 s-1 for tRNAThr (pH 7.2, 37°C, tRNAThr2, MST1); Saccharomyces cerevisiae [Su 2011]
- 0.04 s-1 for tRNA2Thr (mutant enzyme N432A, in 100 mM Na-HEPES pH 7.2, 30 mM KCl, 10 mM MgCl2C, temperature not specified in the publication); Saccharomyces cerevisiae [Ling 2012b]
- 0.043 s-1 for tRNA2Thr (mutant enzyme N400A, in 100 mM Na-HEPES pH 7.2, 30 mM KCl, 10 mM MgCl2C, temperature not specified in the publication); Saccharomyces cerevisiae [Ling 2012b]
- 0.045 s-1 for tRNA2Thr (mutant enzyme D437A, in 100 mM Na-HEPES pH 7.2, 30 mM KCl, 10 mM MgCl2C, temperature not specified in the publication); Saccharomyces cerevisiae [Ling 2012b]
- 0.045 s-1 for tRNA2Thr (mutant enzyme Q362A, in 100 mM Na-HEPES pH 7.2, 30 mM KCl, 10 mM MgCl2C, temperature not specified in the publication); Saccharomyces cerevisiae [Ling 2012b]
- 0.0467 s-1 for tRNAThr (pH 7.2, 37°C, tRNAThr1, MST1); Saccharomyces cerevisiae [Su 2011]
- 0.05 s-1 for tRNA1Thr (mutant enzyme N400A, in 100 mM Na-HEPES pH 7.2, 30 mM KCl, 10 mM MgCl2C, temperature not specified in the publication); Saccharomyces cerevisiae [Ling 2012b]
- 0.05 s-1 for tRNA1Thr (mutant enzyme N432A, in 100 mM Na-HEPES pH 7.2, 30 mM KCl, 10 mM MgCl2C, temperature not specified in the publication); Saccharomyces cerevisiae [Ling 2012b]
- 0.05 s-1 for tRNA1Thr (mutant enzyme S409E, in 100 mM Na-HEPES pH 7.2, 30 mM KCl, 10 mM MgCl2C, temperature not specified in the publication); Saccharomyces cerevisiae [Ling 2012b]
- 0.05 s-1 for tRNA1Thr (wild type enzyme, in 100 mM Na-HEPES pH 7.2, 30 mM KCl, 10 mM MgCl2C, temperature not specified in the publication); Saccharomyces cerevisiae [Ling 2012b]
- 0.05 s-1 for tRNAThr (pH 7.2, 37°C, ThrRS, aminoacylation with Thr); Escherichia coli [Ling 2010]
- 0.053 s-1 for tRNA1Thr (mutant enzyme D437A, in 100 mM Na-HEPES pH 7.2, 30 mM KCl, 10 mM MgCl2C, temperature not specified in the publication); Saccharomyces cerevisiae [Ling 2012b]
- 0.053 s-1 for tRNA2Thr (mutant enzyme N356A, in 100 mM Na-HEPES pH 7.2, 30 mM KCl, 10 mM MgCl2C, temperature not specified in the publication); Saccharomyces cerevisiae [Ling 2012b]
- 0.055 s-1 for tRNA1Thr (mutant enzyme D423A, in 100 mM Na-HEPES pH 7.2, 30 mM KCl, 10 mM MgCl2C, temperature not specified in the publication); Saccharomyces cerevisiae [Ling 2012b]
- 0.058 s-1 for tRNA2Thr (mutant enzyme N359A, in 100 mM Na-HEPES pH 7.2, 30 mM KCl, 10 mM MgCl2C, temperature not specified in the publication); Saccharomyces cerevisiae [Ling 2012b]
- 0.06 s-1 for tRNA1Thr (mutant enzyme N356A, in 100 mM Na-HEPES pH 7.2, 30 mM KCl, 10 mM MgCl2C, temperature not specified in the publication); Saccharomyces cerevisiae [Ling 2012b]
- 0.06 s-1 for tRNA2Thr (mutant enzyme Y405A, in 100 mM Na-HEPES pH 7.2, 30 mM KCl, 10 mM MgCl2C, temperature not specified in the publication); Saccharomyces cerevisiae [Ling 2012b]
- 0.067 s-1 for tRNA1Thr (mutant enzyme D423A, in 100 mM Na-HEPES pH 7.2, 30 mM KCl, 10 mM MgCl2C, temperature not specified in the publication); Saccharomyces cerevisiae [Ling 2012b]
- 0.067 s-1 for tRNA2Thr (mutant enzyme E401A, in 100 mM Na-HEPES pH 7.2, 30 mM KCl, 10 mM MgCl2C, temperature not specified in the publication); Saccharomyces cerevisiae [Ling 2012b]
- 0.073 s-1 for tRNA1Thr (mutant enzyme E401A, in 100 mM Na-HEPES pH 7.2, 30 mM KCl, 10 mM MgCl2C, temperature not specified in the publication); Saccharomyces cerevisiae [Ling 2012b]
- 0.08 s-1 for tRNA1Thr (mutant enzyme T357A, in 100 mM Na-HEPES pH 7.2, 30 mM KCl, 10 mM MgCl2C, temperature not specified in the publication); Saccharomyces cerevisiae [Ling 2012b]
- 0.082 s-1 for tRNA1Thr (mutant enzyme Y405A, in 100 mM Na-HEPES pH 7.2, 30 mM KCl, 10 mM MgCl2C, temperature not specified in the publication); Saccharomyces cerevisiae [Ling 2012b]
- 0.087 s-1 for tRNA1Thr (mutant enzyme N359A, in 100 mM Na-HEPES pH 7.2, 30 mM KCl, 10 mM MgCl2C, temperature not specified in the publication); Saccharomyces cerevisiae [Ling 2012b]
- 0.088 s-1 for tRNA2Thr (mutant enzyme K440A, in 100 mM Na-HEPES pH 7.2, 30 mM KCl, 10 mM MgCl2C, temperature not specified in the publication); Saccharomyces cerevisiae [Ling 2012b]
- 0.093 s-1 for tRNA1Thr (mutant enzyme K408A, in 100 mM Na-HEPES pH 7.2, 30 mM KCl, 10 mM MgCl2C, temperature not specified in the publication); Saccharomyces cerevisiae [Ling 2012b]
- 0.1 s-1 for tRNA2Thr (mutant enzyme R439A, in 100 mM Na-HEPES pH 7.2, 30 mM KCl, 10 mM MgCl2C, temperature not specified in the publication); Saccharomyces cerevisiae [Ling 2012b]
- 0.103 s-1 for tRNA2Thr (mutant enzyme R434A, in 100 mM Na-HEPES pH 7.2, 30 mM KCl, 10 mM MgCl2C, temperature not specified in the publication); Saccharomyces cerevisiae [Ling 2012b]
- 0.112 s-1 for tRNA1Thr (mutant enzyme K440A, in 100 mM Na-HEPES pH 7.2, 30 mM KCl, 10 mM MgCl2C, temperature not specified in the publication); Saccharomyces cerevisiae [Ling 2012b]
- 0.117 s-1 for tRNA1Thr (mutant enzyme Q362A, in 100 mM Na-HEPES pH 7.2, 30 mM KCl, 10 mM MgCl2C, temperature not specified in the publication); Saccharomyces cerevisiae [Ling 2012b]
- 0.118 s-1 for tRNA1Thr (mutant enzyme R439A, in 100 mM Na-HEPES pH 7.2, 30 mM KCl, 10 mM MgCl2C, temperature not specified in the publication); Saccharomyces cerevisiae [Ling 2012b]
- 0.21 s-1 for tRNAThr (tRNAThr of E. coli); Thermus thermophilus [Zheltonosova 1994]
- 0.52-0.7 s-1 for tRNAThr (tRNAThr of Thermus thermophilus); Escherichia coli [Zheltonosova 1994]
- 0.53 s-1 for tRNAThr (tRNAThr of E. coli); Escherichia coli [Zheltonosova 1994]
- 0.55 s-1 for L-serine (pH 7.5, 30°C); Mesomycoplasma mobile [Zhou 2016]
- 0.64 s-1 for L-threonine (wild-type enzyme complementing the null mutant); Escherichia coli [Caillet 2003]
- 1.15 s-1 for L-serine (pH 7.5, 30°C); Mycoplasma capricolum [Zhou 2016]
- 1.2 s-1 for L-threonine (pH 7.5, 65°C, wild-type enzyme); Methanocaldococcus jannaschii [Ruan 2005]
- 1.3 s-1 for L-serine (pH 7.2, 60°C, recombinant wild-type enzyme); Methanocaldococcus jannaschii [Korencic 2004]
- 1.73 s-1 for L-threonyl-tRNAThr; Saccharomyces pastorianus [Yamada 1978]
- 1.83 s-1 for L-serine (in 100 mM Na-HEPES (pH 7.2), 30 mM KCl, 10 mM MgCl2, 2 mM potassium fluoride, at 37°C); Saccharomyces cerevisiae [Ling 2012a]
- 1.9 s-1 for L-threonine (pH 7.2, 60°C, recombinant wild-type enzyme); Methanocaldococcus jannaschii [Korencic 2004]
- 12.3 s-1 for L-serine (pH 7.2, 60°C, recombinant wild-type enzyme); Saccharolobus solfataricus [Korencic 2004]
- 13.5 s-1 for L-threonine (pH 7.2, 60°C, recombinant wild-type enzyme); Saccharolobus solfataricus [Korencic 2004]
- 16 s-1 for L-threonine (pH 7.5, 55°C, wild-type enzyme); Saccharolobus solfataricus [Ruan 2005]
- 2-8 s-1 for L-threonine (pH 7.4, 30°C, recombinant mutant G459D); Escherichia coli [Li 2014]
- 2.16 s-1 for L-threonine (pH 7.5, 30°C); Mesomycoplasma mobile [Zhou 2016]
- 21 s-1 for hydroxynorvaline (pH 7.2, 37°C, truncated enzyme DELTAN); Escherichia coli [Sankaranarayanan 2000]
- 22 s-1 for hydroxynorvaline (pH 7.2, 37°C, wild-type enzyme); Escherichia coli [Sankaranarayanan 2000]
- 26 s-1 for L-serine (pH 7.2, 37°C, wild-type enzyme); Escherichia coli [Sankaranarayanan 2000]
- 3-6 s-1 for L-threonine (pH 7.2, 37°C, wild-type enzyme); Escherichia coli [Sankaranarayanan 2000]
- 3.32 s-1 for L-threonine (in 100 mM Na-HEPES (pH 7.2), 30 mM KCl, 10 mM MgCl2, 2 mM potassium fluoride, at 37°C); Saccharomyces cerevisiae [Ling 2012a]
- 3.8 s-1 for L-threonine (pH 7.5, 65°C, wild-type enzyme); Archaeoglobus fulgidus [Ruan 2005]
- 30 s-1 for L-serine (pH 7.2, 37°C, truncated enzyme DELTAN); Escherichia coli [Sankaranarayanan 2000]
- 30 s-1 for L-threonine (mutant enzyme W434Y, pH 7.2, 37°C); Escherichia coli [Bovee 2003]
- 30 s-1 for L-threonine (pH 7.4, 30°C, recombinant mutant P424K); Escherichia coli [Li 2014]
- 33 s-1 for L-threonine (pH 7.5, 37°C, wild-type enzyme); Escherichia coli [Ruan 2005]
- 34 s-1 for L-threonine (pH 7.4, 30°C, recombinant mutant E458D); Escherichia coli [Li 2014]
- 35 s-1 for L-threonine (pH 7.4, 30°C, recombinant wild-type enzyme); Escherichia coli [Li 2014]
- 37 s-1 for L-threonine (pH 7.2, 37°C, truncated enzyme DELTAN); Escherichia coli [Sankaranarayanan 2000]
- 42 s-1 for ATP (mutant enzyme W434Y, pH 7.2, 37°C); Escherichia coli [Bovee 2003]
- 6.08 s-1 for L-threonine (wild-type enzyme complementing the null mutant); Escherichia coli [Caillet 2003]
- 6.31 s-1 for L-threonine (pH 7.5, 30°C); Mycoplasma capricolum [Zhou 2016]
- 90 s-1 for ATP (wild-type enzyme, pH 7.2, 37°C); Escherichia coli [Bovee 2003]
- 90 s-1 for L-threonine (wild-type enzyme, pH 7.2, 37°C); Escherichia coli [Bovee 2003]

References:
[Freist 1978] Freist, W.; Sternbach, H.; von der Haar, F.; Cramer, F. Threonyl-tRNA, lysyl-tRNA and arginyl-tRNA synthetases from baker's yeast. Substrate specificity with regard to ATP analogues (1978), Eur. J. Biochem., 84, 499-502.
[Zheltonosova 1994] Zheltonosova, J.; Melnikova, E.; Garber, M.; Reinbolt, J.; Kern, D.; Ehresmann, C.; Ehresmann, B. Threonyl-tRNA synthetase from Thermus thermophilus. Purification and some structural and kinetic properties (1994), Biochimie, 76, 71-77.
[Nameki 1995] Nameki, N. Identity elements of tRNAThr towards Saccharomyces cerevisiae threonyl-tRNA synthetase (1995), Nucleic Acids Res., 23, 2831-2836.
[Yamada 1978] Yamada, H. Rapid purification of threonyl-tRNA synthetase from Saccharomyces carlsbergensis by affinity elution from phosphocellulose (1978), J. Biochem., 83, 1583-1589.
[Dignam 1980] Dignam, J.D.; Rhodes, D.G.; Deutscher, M.P. Purification and structural characterization of rat liver threonyl transfer ribonucleic acid synthetase (1980), Biochemistry, 19, 4978-4984.
[Bovee 2003] Bovee, M.L.; Pierce, M.A.; Francklyn, C.S. Induced fit and kinetic mechanism of adenylation catalyzed by Escherichia coli threonyl-tRNA synthetase (2003), Biochemistry, 42, 15102-15113.
[Caillet 2003] Caillet, J.; Nogueira, T.; Masquida, B.; Winter, F.; Graffe, M.; Dock-Bregeon, A.C.; Torres-Larios, A.; Sankaranarayanan, R.; Westhof, E.; Ehresmann, B.; Ehresmann, C.; Romby, P.; Springer, M. The modular structure of Escherichia coli threonyl-tRNA synthetase as both an enzyme and a regulator of gene expression (2003), Mol. Microbiol., 47, 961-974.
[Sankaranarayanan 2000] Sankaranarayanan, R.; Dock-Bregeon, A.C.; Rees, B.; Bovee, M.; Caillet, J.; Romby, P.; Francklyn, C.S.; Moras, D. Zinc ion mediated amino acid discrimination by threonyl-tRNA synthetase (2000), Nat. Struct. Biol., 7, 461-465.
[Torres-Larios 2002] Torres-Larios, A.; Dock-Bregeon, A.C.; Romby, P.; Rees, B.; Sankaranarayanan, R.; Caillet, J.; Springer, M.; Ehresmann, C.; Ehresmann, B.; Moras, D. Structural basis of translational control by Escherichia coli threonyl tRNA synthetase (2002), Nat. Struct. Biol., 9, 343-347.
[Ruan 2005] Ruan, B.; Bovee, M.L.; Sacher, M.; Stathopoulos, C.; Poralla, K.; Francklyn, C.S.; Soll, D. A unique hydrophobic cluster near the active site contributes to differences in borrelidin inhibition among threonyl-tRNA synthetases (2005), J. Biol. Chem., 280, 571-577.
[Korencic 2004] Korencic, D.; Ahel, I.; Schelert, J.; Sacher, M.; Ruan, B.; Stathopoulos, C.; Blum, P.; Ibba, M.; Soll, D. A freestanding proofreading domain is required for protein synthesis quality control in archaea (2004), Proc. Natl. Acad. Sci. USA, 101, 10260-10265.
[Minajigi 2011] Minajigi, A.; Deng, B.; Francklyn, C.S. Fidelity escape by the unnatural amino acid beta-hydroxynorvaline: an efficient substrate for Escherichia coli threonyl-tRNA synthetase with toxic effects on growth (2011), Biochemistry, 50, 1101-1109.
[Minajigi 2010] Minajigi, A.; Francklyn, C.S. Aminoacyl transfer rate dictates choice of editing pathway in threonyl-tRNA synthetase (2010), J. Biol. Chem., 285, 23810-23817.
[Su 2011] Su, D.; Lieberman, A.; Lang, B.F.; Simonovic, M.; Soell, D.; Ling, J. An unusual tRNAThr derived from tRNAHis reassigns in yeast mitochondria the CUN codons to threonine (2011), Nucleic Acids Res., 39, 4866-4874.
[Ling 2010] Ling, J.; Soell, D. Severe oxidative stress induces protein mistranslation through impairment of an aminoacyl-tRNA synthetase editing site (2010), Proc. Natl. Acad. Sci. USA, 107, 4028-4033.
[Ling 2012a] Ling, J.; Peterson, K.M.; Simonovic, I.; Soell, D.; Simonovic, M. The mechanism of pre-transfer editing in yeast mitochondrial threonyl-tRNA synthetase (2012), J. Biol. Chem., 287, 28518-28525.
[Teng 2013] Teng, M.; Hilgers, M.T.; Cunningham, M.L.; Borchardt, A.; Locke, J.B.; Abraham, S.; Haley, G.; Kwan, B.P.; Hall, C.; Hough, G.W.; Shaw, K.J.; Finn, J. Identification of bacteria-selective threonyl-tRNA synthetase substrate inhibitors by structure-based design (2013), J. Med. Chem., 56, 1748-1760.
[Ling 2012b] Ling, J.; Peterson, K.M.; Simonovic, I.; Cho, C.; Soell, D.; Simonovic, M. Yeast mitochondrial threonyl-tRNA synthetase recognizes tRNA isoacceptors by distinct mechanisms and promotes CUN codon reassignment (2012), Proc. Natl. Acad. Sci. USA, 109, 3281-3286.
[Li 2014] Li, M.; Zhang, J.; Liu, C.; Fang, B.; Wang, X.; Xiang, W. Identification of borrelidin binding site on threonyl-tRNA synthetase (2014), Biochem. Biophys. Res. Commun., 451, 485-490 .
[Zhou 2016] Zhou, X.L.; Chen, Y.; Fang, Z.P.; Ruan, Z.R.; Wang, Y.; Liu, R.J.; Xue, M.Q.; Wang, E.D. Translational quality control by bacterial threonyl-tRNA synthetases (2016), J. Biol. Chem., 291, 21208-21221 .
[Zhou 2014] Zhou, X.L.; Ruan, Z.R.; Wang, M.; Fang, Z.P.; Wang, Y.; Chen, Y.; Liu, R.J.; Eriani, G.; Wang, E.D. A minimalist mitochondrial threonyl-tRNA synthetase exhibits tRNA-isoacceptor specificity during proofreading (2014), Nucleic Acids Res., 42, 13873-13886 .